Selenocysteinyl-tRNA(Sec) biosynthesis in Actinobacillus pleuropneumoniae serotype 5b (strain L20)

Class: Aminoacyl-tRNA biosynthesis

Sub-pathway: L-seryl-tRNA(Sec) from L-serine and tRNA(Sec)
Step 1 of 1: Serine--tRNA ligase, gene serS (APL_0868), UniProt A3N0M8, EC 6.1.1.11
  tRNA(Ser) + L-serine + ATP = L-seryl-tRNA(Ser) + AMP + diphosphate + H(+) [RHEA:12292]
  tRNA(Sec) + L-serine + ATP = L-seryl-tRNA(Sec) + AMP + diphosphate + H(+) [RHEA:42580]
  Location: Cytoplasm
  Evidence for the pathway: by sequence model

Sub-pathway: selenocysteinyl-tRNA(Sec) from L-seryl-tRNA(Sec) (bacterial route)
Step 1 of 1: L-seryl-tRNA(Sec) selenium transferase, gene selA (APL_1562), UniProt A3N2L0, EC 2.9.1.1
  L-seryl-tRNA(Sec) + selenophosphate + H(+) = L-selenocysteinyl-tRNA(Sec) + phosphate [RHEA:22728]
  Cofactors: pyridoxal 5'-phosphate
  Location: Cytoplasm
  Function: Converts seryl-tRNA(Sec) to selenocysteinyl-tRNA(Sec) required for selenoprotein biosynthesis.
  Evidence for the pathway: by sequence model
